RHEA:12464: inositol 3-alpha-galactosyltransferase

Enzyme classification: EC 2.4.1.123, inositol 3-alpha-galactosyltransferase
Equation: myo-inositol + UDP-alpha-D-galactose = alpha-D-galactosyl-(1->3)-1D-myo-inositol + UDP + H(+)
Participants:
- myo-inositol: CHEBI:17268; formula C6H12O6, charge 0; SMILES O[C@H]1[C@H](O)[C@@H](O)[C@H](O)[C@@H](O)[C@H]1O
- UDP-alpha-D-galactose [UDP-α-D-galactose(2−)]: CHEBI:66914; formula C15H22N2O17P2, charge -2; SMILES O=c1ccn([C@@H]2O[C@H](COP(=O)([O-])OP(=O)([O-])O[C@H]3O[C@H](CO)[C@H](O)[C@H](O)[C@H]3O)[C@@H](O)[C@H]2O)c(=O)[nH]1
- alpha-D-galactosyl-(1->3)-1D-myo-inositol [α-D-galactosyl-(1→3)-1D-myo-inositol]: CHEBI:17505; formula C12H22O11, charge 0; SMILES OC[C@H]1O[C@H](O[C@@H]2[C@@H](O)[C@H](O)[C@@H](O)[C@H](O)[C@@H]2O)[C@H](O)[C@@H](O)[C@H]1O
- UDP [UDP(3−)]: CHEBI:58223; formula C9H11N2O12P2, charge -3; SMILES O=c1ccn([C@@H]2O[C@H](COP(=O)([O-])OP(=O)([O-])[O-])[C@@H](O)[C@H]2O)c(=O)[nH]1
- H(+) [hydron]: CHEBI:15378; formula H, charge 1; SMILES [H+]
Reaction SMILES (left to right): O[C@H]1[C@H](O)[C@@H](O)[C@H](O)[C@@H](O)[C@H]1O.O=C1C=CN([C@@H]2O[C@H](COP(=O)([O-])OP(=O)([O-])O[C@H]3O[C@H](CO)[C@H](O)[C@H](O)[C@H]3O)[C@@H](O)[C@H]2O)C(=O)N1>>OC[C@H]1O[C@H](O[C@@H]2[C@@H](O)[C@H](O)[C@@H](O)[C@H](O)[C@@H]2O)[C@H](O)[C@@H](O)[C@H]1O.O=C1C=CN([C@@H]2O[C@H](COP(=O)([O-])OP(=O)([O-])[O-])[C@@H](O)[C@H]2O)C(=O)N1.[H+]
Status: approved, chemically balanced.
Gene Ontology function: GO:0047216 inositol 3-alpha-galactosyltransferase activity
Cross-references: MetaCyc 2.4.1.123-RXN; KEGG R01192

Enzymes curated in Swiss-Prot (12 proteins, 3 organisms):
- Ajuga reptans (Bugle): GOLS2, Galactinol synthase 2 (Q9XGN3; experimental; PMID:10758476); GOLS1, Galactinol synthase 1 (Q9XGN4; experimental; PMID:10758476)
- Arabidopsis thaliana (Mouse-ear cress): GOLS10, Galactinol synthase 10 (F4KED2); GOLS4, Galactinol synthase 4 (O22693); GOLS1, Galactinol synthase 1 (O22893; experimental; PMID:11846875); GOLS3, Galactinol synthase 3 (O80518; experimental; PMID:11846875); GOLS7, Galactinol synthase 7 (Q4PSY4); GOLS6, Galactinol synthase 6 (Q8H1S1); GOLS5, Galactinol synthase 5 (Q9FFA1); GOLS2, Galactinol synthase 2 (Q9FXB2; experimental; PMID:11846875)
- Solanum lycopersicum (Tomato) (Lycopersicon esculentum): GOLS2, Galactinol synthase 2 (C7G304); GOLS1, Galactinol synthase 1 (Q947G8)

Literature: PMID:10758476, PMID:11846875
